iEC1364_W: Transport, Outer Membrane Porin (part 2 of 2)
Organism: Escherichia coli W
281 reactions and 9 genes.
The model file names no subsystems; reactions are grouped by the subsystem or pathway that their identifiers have in BiGG, VMH, KEGG or MetaCyc, so a group may be only a fragment of its pathway.

reaction | equation | compartment | EC | gene rule | PMID
Hydrogen transport via diffusion (extracellular to periplasm) | Hydrogen [extracellular space] <=> Hydrogen [periplasm] | several | - | phoE [ECW_m0355] or ompF [ECW_m1039] or ompN [ECW_m1509] or ompC [ECW_m2416] | -
Mercury (Hg+2) transport via diffusion (extracellular to periplasm) | Mercury charged 2 [extracellular space] <=> Mercury charged 2 [periplasm] | several | - | phoE [ECW_m0355] or ompF [ECW_m1039] or ompN [ECW_m1509] or ompC [ECW_m2416] | -
L-histidine transport via diffusion (extracellular to periplasm) | L-Histidine [extracellular space] <=> L-Histidine [periplasm] | several | - | phoE [ECW_m0355] or ompF [ECW_m1039] or ompN [ECW_m1509] or ompC [ECW_m2416] | -
3-hydroxycinnamic acid transport via diffusion (extracellular to periplasm) | 3-hydroxycinnamic acid [extracellular space] <=> 3-hydroxycinnamic acid [periplasm] | several | - | phoE [ECW_m0355] or ompF [ECW_m1039] or ompN [ECW_m1509] or ompC [ECW_m2416] | -
Glycine betaine transport via diffusion (extracellular to periplasm) | Glycine betaine [extracellular space] <=> Glycine betaine [periplasm] | several | - | phoE [ECW_m0355] or ompF [ECW_m1039] or ompN [ECW_m1509] or ompC [ECW_m2416] | -
L-homoserine transport via diffusion (extracellular to periplasm) | L-Homoserine [extracellular space] <=> L-Homoserine [periplasm] | several | - | phoE [ECW_m0355] or ompF [ECW_m1039] or ompN [ECW_m1509] or ompC [ECW_m2416] | -
Glycerol-2-phosphate transport via diffusion (extracellular to periplasm) | Glycerol 2-phosphate [extracellular space] <=> Glycerol 2-phosphate [periplasm] | several | - | ompC [ECW_m2416] or phoE [ECW_m0355] or ompF [ECW_m1039] or ompN [ECW_m1509] | -
3-(3-hydroxyphenyl)propionate transport via diffusion (extracellular to periplasm) | 3-(3-hydroxy-phenyl)propionate [extracellular space] <=> 3-(3-hydroxy-phenyl)propionate [periplasm] | several | - | ompF [ECW_m1039] or ompN [ECW_m1509] or ompC [ECW_m2416] or phoE [ECW_m0355] | -
Hexanoate transport via diffusion (extracellular to periplasm) | Hexanoate (n-C6:0) [extracellular space] <=> Hexanoate (n-C6:0) [periplasm] | several | - | ompC [ECW_m2416] or phoE [ECW_m0355] or ompF [ECW_m1039] or ompN [ECW_m1509] | -
Glycerol-3-phosphate transport via diffusion (extracellular to periplasm) | Glycerol 3-phosphate [extracellular space] <=> Glycerol 3-phosphate [periplasm] | several | - | phoE [ECW_m0355] or ompF [ECW_m1039] or ompN [ECW_m1509] or ompC [ECW_m2416] | -
IMP transport via diffusion (extracellular to periplasm) | IMP [extracellular space] <=> IMP [periplasm] | several | - | phoE [ECW_m0355] or ompF [ECW_m1039] or ompN [ECW_m1509] or ompC [ECW_m2416] | -
Hypoxanthine transport via diffusion (extracellular to periplasm) | Hypoxanthine [extracellular space] <=> Hypoxanthine [periplasm] | several | - | phoE [ECW_m0355] or ompF [ECW_m1039] or ompN [ECW_m1509] or ompC [ECW_m2416] | -
Proton transport via diffusion (extracellular to periplasm) | H+ [extracellular space] <=> H+ [periplasm] | several | - | ompF [ECW_m1039] or ompN [ECW_m1509] or ompC [ECW_m2416] or phoE [ECW_m0355] | -
Indole transport via diffusion (extracellular to periplasm) | Indole [extracellular space] <=> Indole [periplasm] | several | - | phoE [ECW_m0355] or ompF [ECW_m1039] or ompN [ECW_m1509] or ompC [ECW_m2416] | -
Inositol transport via diffusion (extracellular to periplasm) | Myo-Inositol [extracellular space] <=> Myo-Inositol [periplasm] | several | - | phoE [ECW_m0355] or ompF [ECW_m1039] or ompN [ECW_m1509] or ompC [ECW_m2416] | -
D-glycerate transport via diffusion (extracellular to periplasm) | (R)-Glycerate [extracellular space] <=> (R)-Glycerate [periplasm] | several | - | phoE [ECW_m0355] or ompF [ECW_m1039] or ompN [ECW_m1509] or ompC [ECW_m2416] | -
Isethionate transport via diffusion (extracellular to periplasm) | Isethionic acid [extracellular space] <=> Isethionic acid [periplasm] | several | - | phoE [ECW_m0355] or ompF [ECW_m1039] or ompN [ECW_m1509] or ompC [ECW_m2416] | -
L-idonate transport via diffusion (extracellular to periplasm) | L-Idonate [extracellular space] <=> L-Idonate [periplasm] | several | - | phoE [ECW_m0355] or ompF [ECW_m1039] or ompN [ECW_m1509] or ompC [ECW_m2416] | -
L-isoleucine transport via diffusion (extracellular to periplasm) | L-Isoleucine [extracellular space] <=> L-Isoleucine [periplasm] | several | - | phoE [ECW_m0355] or ompF [ECW_m1039] or ompN [ECW_m1509] or ompC [ECW_m2416] | -
L-leucine transport via diffusion (extracellular to periplasm) | L-Leucine [extracellular space] <=> L-Leucine [periplasm] | several | - | phoE [ECW_m0355] or ompF [ECW_m1039] or ompN [ECW_m1509] or ompC [ECW_m2416] | -
Potassium transport via diffusion (extracellular to periplasm) | Potassium [extracellular space] <=> Potassium [periplasm] | several | - | phoE [ECW_m0355] or ompF [ECW_m1039] or ompN [ECW_m1509] or ompC [ECW_m2416] | -
L-lactate transport via diffusion (extracellular to periplasm) | L-Lactate [extracellular space] <=> L-Lactate [periplasm] | several | - | ompF [ECW_m1039] or ompN [ECW_m1509] or ompC [ECW_m2416] or phoE [ECW_m0355] | -
L-lactate transport via diffusion (extracellular to periplasm) | L-Lactate [extracellular space] <=> L-Lactate [periplasm] | several | - | phoE [ECW_m0355] or ompF [ECW_m1039] or ompN [ECW_m1509] or ompC [ECW_m2416] | -
Glycolate transport via diffusion (extracellular to periplasm) | Glycolate [extracellular space] <=> Glycolate [periplasm] | several | - | phoE [ECW_m0355] or ompF [ECW_m1039] or ompN [ECW_m1509] or ompC [ECW_m2416] | -
Lipoate transport via diffusion (extracellular to periplasm) | Lipoate [extracellular space] <=> Lipoate [periplasm] | several | - | ompN [ECW_m1509] or ompC [ECW_m2416] or ompF [ECW_m1039] or phoE [ECW_m0355] | -
L-alanyl-D-glutamate transport via diffusion (extracellular to periplasm) | L-alanine-D-glutamate [extracellular space] <=> L-alanine-D-glutamate [periplasm] | several | - | ompC [ECW_m2416] or ompN [ECW_m1509] or phoE [ECW_m0355] or ompF [ECW_m1039] | -
L-alanyl-L-glutamate transport via diffusion (extracellular to periplasm) | L-alanine-L-glutamate [extracellular space] <=> L-alanine-L-glutamate [periplasm] | several | - | ompC [ECW_m2416] or ompN [ECW_m1509] or phoE [ECW_m0355] or ompF [ECW_m1039] | -
Lactose transport via diffusion (extracellular to periplasm) | Lactose [extracellular space] <=> Lactose [periplasm] | several | - | phoE [ECW_m0355] or ompF [ECW_m1039] or ompN [ECW_m1509] or ompC [ECW_m2416] | -
Glycerol transport via diffusion (extracellular to periplasm) | Glycerol [extracellular space] <=> Glycerol [periplasm] | several | - | phoE [ECW_m0355] or ompF [ECW_m1039] or ompN [ECW_m1509] or ompC [ECW_m2416] | -
L-Lyxose transport via diffusion (extracellular to periplasm) | L-Lyxose [extracellular space] <=> L-Lyxose [periplasm] | several | - | phoE [ECW_m0355] or ompF [ECW_m1039] or ompN [ECW_m1509] or ompC [ECW_m2416] | -
D-Malate transport via diffusion (extracellular to periplasm) | D-Malate [extracellular space] <=> D-Malate [periplasm] | several | - | ompC [ECW_m2416] or ompN [ECW_m1509] or phoE [ECW_m0355] or ompF [ECW_m1039] | -
Malate transport via diffusion (extracellular to periplasm) | L-Malate [extracellular space] <=> L-Malate [periplasm] | several | - | phoE [ECW_m0355] or ompF [ECW_m1039] or ompN [ECW_m1509] or ompC [ECW_m2416] | -
Mannose 6-phosphate transport via diffusion (extracellular to periplasm) | D-Mannose 6-phosphate [extracellular space] <=> D-Mannose 6-phosphate [periplasm] | several | - | phoE [ECW_m0355] or ompF [ECW_m1039] or ompN [ECW_m1509] or ompC [ECW_m2416] | -
Glycine transport via diffusion (extracellular to periplasm) | Glycine [extracellular space] <=> Glycine [periplasm] | several | - | phoE [ECW_m0355] or ompF [ECW_m1039] or ompN [ECW_m1509] or ompC [ECW_m2416] | -
2-O-alpha-mannosyl-D-glycerate transport via diffusion (extracellular to periplasm) | 2(alpha-D-Mannosyl)-D-glycerate [extracellular space] <=> 2(alpha-D-Mannosyl)-D-glycerate [periplasm] | several | - | phoE [ECW_m0355] or ompF [ECW_m1039] or ompN [ECW_m1509] or ompC [ECW_m2416] | -
D-mannose transport via diffusion (extracellular to periplasm) | D-Mannose [extracellular space] <=> D-Mannose [periplasm] | several | - | phoE [ECW_m0355] or ompF [ECW_m1039] or ompN [ECW_m1509] or ompC [ECW_m2416] | -
L-lysine transport via diffusion (extracellular to periplasm) | L-Lysine [extracellular space] <=> L-Lysine [periplasm] | several | - | phoE [ECW_m0355] or ompF [ECW_m1039] or ompN [ECW_m1509] or ompC [ECW_m2416] | -
Melibiose transport via diffusion (extracellular to periplasm) | Melibiose [extracellular space] <=> Melibiose [periplasm] | several | - | phoE [ECW_m0355] or ompF [ECW_m1039] or ompN [ECW_m1509] or ompC [ECW_m2416] | -
Methanol transport via diffusion (extracellular to periplasm) | Methanol [extracellular space] <=> Methanol [periplasm] | several | - | ompN [ECW_m1509] or ompF [ECW_m1039] or ompC [ECW_m2416] or phoE [ECW_m0355] | -
GMP transport via diffusion (extracellular to periplasm) | GMP [extracellular space] <=> GMP [periplasm] | several | - | ompN [ECW_m1509] or ompC [ECW_m2416] or phoE [ECW_m0355] or ompF [ECW_m1039] | -
D-methionine transport via diffusion (extracellular to periplasm) | D-Methionine [extracellular space] <=> D-Methionine [periplasm] | several | - | phoE [ECW_m0355] or ompF [ECW_m1039] or ompN [ECW_m1509] or ompC [ECW_m2416] | -
L-methionine S-oxide diffusion (extracellular) | L-Methionine Sulfoxide [extracellular space] <=> L-Methionine Sulfoxide [periplasm] | several | - | phoE [ECW_m0355] or ompF [ECW_m1039] or ompN [ECW_m1509] or ompC [ECW_m2416] | -
Molybdate transport via diffusion (extracellular to periplasm) | Molybdate [extracellular space] <=> Molybdate [periplasm] | several | - | phoE [ECW_m0355] or ompF [ECW_m1039] or ompN [ECW_m1509] or ompC [ECW_m2416] | -
L-methionine R-oxide diffusion (extracellular) | L-methionine-R-sulfoxide [extracellular space] <=> L-methionine-R-sulfoxide [periplasm] | several | - | phoE [ECW_m0355] or ompF [ECW_m1039] or ompN [ECW_m1509] or ompC [ECW_m2416] | -
L-methionine transport via diffusion (extracellular to periplasm) | L-Methionine [extracellular space] <=> L-Methionine [periplasm] | several | - | phoE [ECW_m0355] or ompF [ECW_m1039] or ompN [ECW_m1509] or ompC [ECW_m2416] | -
Magnesium (Mg+2) transport via diffusion (extracellular to periplasm) | Magnesium [extracellular space] <=> Magnesium [periplasm] | several | - | phoE [ECW_m0355] or ompF [ECW_m1039] or ompN [ECW_m1509] or ompC [ECW_m2416] | -
Methanesulfonate transport via diffusion (extracellular to periplasm) | Methanesulfonate [extracellular space] <=> Methanesulfonate [periplasm] | several | - | phoE [ECW_m0355] or ompF [ECW_m1039] or ompN [ECW_m1509] or ompC [ECW_m2416] | -
Minocycline transport via diffusion (extracellular to periplasm) | Minocycline [extracellular space] <=> Minocycline [periplasm] | several | - | ompN [ECW_m1509] or ompC [ECW_m2416] or ompF [ECW_m1039] or phoE [ECW_m0355] | -
Nitrious oxide transport via diffusion (extracellular to periplasm) | Nitrous oxide [extracellular space] <=> Nitrous oxide [periplasm] | several | - | phoE [ECW_m0355] or ompF [ECW_m1039] or ompN [ECW_m1509] or ompC [ECW_m2416] | -
Nicotinic acid transport via diffusion (extracellular to periplasm) | Nicotinate [extracellular space] <=> Nicotinate [periplasm] | several | - | phoE [ECW_m0355] or ompF [ECW_m1039] or ompN [ECW_m1509] or ompC [ECW_m2416] | -
S-methyl-L-methionine transport via diffusion (extracellular to periplasm) | S-Methyl-L-methionine [extracellular space] <=> S-Methyl-L-methionine [periplasm] | several | - | phoE [ECW_m0355] or ompF [ECW_m1039] or ompN [ECW_m1509] or ompC [ECW_m2416] | -
Mannitol transport via diffusion (extracellular to periplasm) | D-Mannitol [extracellular space] <=> D-Mannitol [periplasm] | several | - | phoE [ECW_m0355] or ompF [ECW_m1039] or ompN [ECW_m1509] or ompC [ECW_m2416] | -
Manganese (Mn+2) transport via diffusion (extracellular to periplasm) | Manganese [extracellular space] <=> Manganese [periplasm] | several | - | phoE [ECW_m0355] or ompF [ECW_m1039] or ompN [ECW_m1509] or ompC [ECW_m2416] | -
Sodium transport via diffusion (extracellular to periplasm) | Sodium [extracellular space] <=> Sodium [periplasm] | several | - | phoE [ECW_m0355] or ompF [ECW_m1039] or ompN [ECW_m1509] or ompC [ECW_m2416] | -
Nickel transport via diffusion (extracellular to periplasm) | Nickel [extracellular space] <=> Nickel [periplasm] | several | - | phoE [ECW_m0355] or ompF [ECW_m1039] or ompN [ECW_m1509] or ompC [ECW_m2416] | -
Ammonia transport via diffusion (extracellular to periplasm) | Ammonium [extracellular space] <=> Ammonium [periplasm] | several | - | phoE [ECW_m0355] or ompF [ECW_m1039] or ompN [ECW_m1509] or ompC [ECW_m2416] | -
NMN transport via diffusion (extracellular to periplasm) | NMN [extracellular space] <=> NMN [periplasm] | several | - | phoE [ECW_m0355] or ompF [ECW_m1039] or ompN [ECW_m1509] or ompC [ECW_m2416] | -
Superoxide anion transport via diffusion (extracellular to periplasm) | Superoxide anion [extracellular space] <=> Superoxide anion [periplasm] | several | - | ompN [ECW_m1509] or ompC [ECW_m2416] or phoE [ECW_m0355] or ompF [ECW_m1039] | -
Oxygen transport via diffusion (extracellular to periplasm) | O2 [extracellular space] <=> O2 [periplasm] | several | - | phoE [ECW_m0355] or ompF [ECW_m1039] or ompN [ECW_m1509] or ompC [ECW_m2416] | -
Octanoate transport via diffusion (extracellular to periplasm) | Octanoate (n-C8:0) [extracellular space] <=> Octanoate (n-C8:0) [periplasm] | several | - | phoE [ECW_m0355] or ompF [ECW_m1039] or ompN [ECW_m1509] or ompC [ECW_m2416] | -
Phenethylamine transport via diffusion (extracellular to periplasm) | Phenethylamine [extracellular space] <=> Phenethylamine [periplasm] | several | - | phoE [ECW_m0355] or ompF [ECW_m1039] or ompN [ECW_m1509] or ompC [ECW_m2416] | -
Nitrite transport via diffusion (extracellular to periplasm) | Nitrite [extracellular space] <=> Nitrite [periplasm] | several | - | phoE [ECW_m0355] or ompF [ECW_m1039] or ompN [ECW_m1509] or ompC [ECW_m2416] | -
Ornithine transport via diffusion (extracellular to periplasm) | Ornithine [extracellular space] <=> Ornithine [periplasm] | several | - | phoE [ECW_m0355] or ompF [ECW_m1039] or ompN [ECW_m1509] or ompC [ECW_m2416] | -
Orotate transport via diffusion (extracellular to periplasm) | Orotate [extracellular space] <=> Orotate [periplasm] | several | - | ompC [ECW_m2416] or ompN [ECW_m1509] or ompF [ECW_m1039] or phoE [ECW_m0355] | -
Nitrate transport via diffusion (extracellular to periplasm) | Nitrate [extracellular space] <=> Nitrate [periplasm] | several | - | ompN [ECW_m1509] or phoE [ECW_m0355] or ompF [ECW_m1039] or ompC [ECW_m2416] | -
Phenethylacetaldehyde transport via diffusion (extracellular to periplasm) | Phenylacetaldehyde [extracellular space] <=> Phenylacetaldehyde [periplasm] | several | - | phoE [ECW_m0355] or ompF [ECW_m1039] or ompN [ECW_m1509] or ompC [ECW_m2416] | -
Propanal transport via diffusion (extracellular to periplasm) | Propanal [extracellular space] <=> Propanal [periplasm] | several | - | phoE [ECW_m0355] or ompF [ECW_m1039] or ompN [ECW_m1509] or ompC [ECW_m2416] | -
Propionate transport via diffusion | Propionate (n-C3:0) [extracellular space] <=> Propionate (n-C3:0) [periplasm] | several | - | ompN [ECW_m1509] or ompF [ECW_m1039] or ompC [ECW_m2416] or phoE [ECW_m0355] | -
Nitric oxide transport via diffusion (extracellular to periplasm) | Nitric oxide [extracellular space] <=> Nitric oxide [periplasm] | several | - | phoE [ECW_m0355] or ompF [ECW_m1039] or ompN [ECW_m1509] or ompC [ECW_m2416] | -
L-phenylalanine transport via diffusion (extracellular to periplasm) | L-Phenylalanine [extracellular space] <=> L-Phenylalanine [periplasm] | several | - | phoE [ECW_m0355] or ompF [ECW_m1039] or ompN [ECW_m1509] or ompC [ECW_m2416] | -
Phosphate transport via diffusion (extracellular to periplasm) | Phosphate [extracellular space] <=> Phosphate [periplasm] | several | - | phoE [ECW_m0355] or ompF [ECW_m1039] or ompN [ECW_m1509] or ompC [ECW_m2416] | -
3-phenylpropionate transport via diffusion (extracellular to periplasm) | Phenylpropanoate [extracellular space] <=> Phenylpropanoate [periplasm] | several | - | phoE [ECW_m0355] or ompF [ECW_m1039] or ompN [ECW_m1509] or ompC [ECW_m2416] | -
Phosphonate transport via diffusion (extracellular to periplasm) | Phosphonate [extracellular space] <=> Phosphonate [periplasm] | several | - | phoE [ECW_m0355] or ompF [ECW_m1039] or ompN [ECW_m1509] or ompC [ECW_m2416] | -
L-Prolinylglycine transport via diffusion (extracellular to periplasm) | L-Prolinylglycine [extracellular space] <=> L-Prolinylglycine [periplasm] | several | - | phoE [ECW_m0355] or ompF [ECW_m1039] or ompN [ECW_m1509] or ompC [ECW_m2416] | -
L-proline transport via diffusion (extracellular to periplasm) | L-Proline [extracellular space] <=> L-Proline [periplasm] | several | - | ompN [ECW_m1509] or ompC [ECW_m2416] or phoE [ECW_m0355] or ompF [ECW_m1039] | -
Psicoselysine transporter via diffusion (extracellular) | Psicoselysine [extracellular space] <=> Psicoselysine [periplasm] | several | - | ompC [ECW_m2416] or ompN [ECW_m1509] or phoE [ECW_m0355] or ompF [ECW_m1039] | -
Phospho-L-serine transport via diffusion (extracellular to periplasm) | O-Phospho-L-serine [extracellular space] <=> O-Phospho-L-serine [periplasm] | several | - | phoE [ECW_m0355] or ompF [ECW_m1039] or ompN [ECW_m1509] or ompC [ECW_m2416] | -
Pantothenate transport via diffusion (extracellular to periplasm) | (R)-Pantothenate [extracellular space] <=> (R)-Pantothenate [periplasm] | several | - | phoE [ECW_m0355] or ompF [ECW_m1039] or ompN [ECW_m1509] or ompC [ECW_m2416] | -
Putrescine transport via diffusion (extracellular to periplasm) | Putrescine [extracellular space] <=> Putrescine [periplasm] | several | - | phoE [ECW_m0355] or ompF [ECW_m1039] or ompN [ECW_m1509] or ompC [ECW_m2416] | -
Pyridoxamine transport via diffusion (extracellular) | Pyridoxamine [extracellular space] <=> Pyridoxamine [periplasm] | several | - | ompC [ECW_m2416] or ompF [ECW_m1039] or ompN [ECW_m1509] or phoE [ECW_m0355] | -
Pyridoxine transport via diffusion (extracellular) | Pyridoxine [extracellular space] <=> Pyridoxine [periplasm] | several | - | ompC [ECW_m2416] or ompF [ECW_m1039] or ompN [ECW_m1509] or phoE [ECW_m0355] | -
Pyridoxal transport via diffusion (extracellular) | Pyridoxal [extracellular space] <=> Pyridoxal [periplasm] | several | - | ompC [ECW_m2416] or ompF [ECW_m1039] or ompN [ECW_m1509] or phoE [ECW_m0355] | -
Pyruvate transport via diffusion (extracellular to periplasm) | Pyruvate [extracellular space] <=> Pyruvate [periplasm] | several | - | phoE [ECW_m0355] or ompF [ECW_m1039] or ompN [ECW_m1509] or ompC [ECW_m2416] | -
Quinate transport via diffusion (extracellular to periplasm) | Quinate [extracellular space] <=> Quinate [periplasm] | several | - | ompC [ECW_m2416] or ompN [ECW_m1509] or phoE [ECW_m0355] or ompF [ECW_m1039] | -
D-sorbitol transport via diffusion (extracellular to periplasm) | D-Sorbitol [extracellular space] <=> D-Sorbitol [periplasm] | several | - | phoE [ECW_m0355] or ompF [ECW_m1039] or ompN [ECW_m1509] or ompC [ECW_m2416] | -
Ribose 5-phosphate transport via diffusion (extracellular to periplasm) | Alpha-D-Ribose 5-phosphate [extracellular space] <=> Alpha-D-Ribose 5-phosphate [periplasm] | several | - | phoE [ECW_m0355] or ompF [ECW_m1039] or ompN [ECW_m1509] or ompC [ECW_m2416] | -
Selenate transport via diffusion (extracellular to periplasm) | Selenate [extracellular space] <=> Selenate [periplasm] | several | - | ompN [ECW_m1509] or ompF [ECW_m1039] or ompC [ECW_m2416] or phoE [ECW_m0355] | -
Ribose transport via diffusion (extracellular to periplasm) | D-Ribose [extracellular space] <=> D-Ribose [periplasm] | several | - | phoE [ECW_m0355] or ompF [ECW_m1039] or ompN [ECW_m1509] or ompC [ECW_m2416] | -
L-serine transport via diffusion (extracellular to periplasm) | L-Serine [extracellular space] <=> L-Serine [periplasm] | several | - | phoE [ECW_m0355] or ompF [ECW_m1039] or ompN [ECW_m1509] or ompC [ECW_m2416] | -
L-rhamnose transport via diffusion (extracellular to periplasm) | L-Rhamnose [extracellular space] <=> L-Rhamnose [periplasm] | several | - | ompC [ECW_m2416] or phoE [ECW_m0355] or ompF [ECW_m1039] or ompN [ECW_m1509] | -
Shikimate transport via diffusion (extracellular to periplasm) | Shikimate [extracellular space] <=> Shikimate [periplasm] | several | - | phoE [ECW_m0355] or ompF [ECW_m1039] or ompN [ECW_m1509] or ompC [ECW_m2416] | -
Selenite transport via diffusion (extracellular to periplasm) | Selenite [extracellular space] <=> Selenite [periplasm] | several | - | ompN [ECW_m1509] or ompF [ECW_m1039] or ompC [ECW_m2416] or phoE [ECW_m0355] | -
SO2 transport via diffusion (extracellular to periplasm) | Sulfur dioxide [extracellular space] <=> Sulfur dioxide [periplasm] | several | - | phoE [ECW_m0355] or ompF [ECW_m1039] or ompN [ECW_m1509] or ompC [ECW_m2416] | -
Taurine transport via diffusion (extracellular to periplasm) | Taurine [extracellular space] <=> Taurine [periplasm] | several | - | phoE [ECW_m0355] or ompF [ECW_m1039] or ompN [ECW_m1509] or ompC [ECW_m2416] | -
Thiocyanate transport via diffusion (extracellular to periplasm) | Thiocyanate [extracellular space] <=> Thiocyanate [periplasm] | several | - | phoE [ECW_m0355] or ompF [ECW_m1039] or ompN [ECW_m1509] or ompC [ECW_m2416] | -
Sulfite transport via diffusion (extracellular to periplasm) | Sulfite [extracellular space] <=> Sulfite [periplasm] | several | - | phoE [ECW_m0355] or ompF [ECW_m1039] or ompN [ECW_m1509] or ompC [ECW_m2416] | -
Sulfate transport via diffusion (extracellular to periplasm) | Sulfate [extracellular space] <=> Sulfate [periplasm] | several | - | phoE [ECW_m0355] or ompF [ECW_m1039] or ompN [ECW_m1509] or ompC [ECW_m2416] | -
Spermidine transport via diffusion (extracellular to periplasm) | Spermidine [extracellular space] <=> Spermidine [periplasm] | several | - | phoE [ECW_m0355] or ompF [ECW_m1039] or ompN [ECW_m1509] or ompC [ECW_m2416] | -
Thymidine transport via diffusion (extracellular to periplasm) | Thymidine [extracellular space] <=> Thymidine [periplasm] | several | - | phoE [ECW_m0355] or ompF [ECW_m1039] or ompN [ECW_m1509] or ompC [ECW_m2416] | -
Thiamine transport via diffusion (extracellular to periplasm) | Thiamin [extracellular space] <=> Thiamin [periplasm] | several | - | phoE [ECW_m0355] or ompF [ECW_m1039] or ompN [ECW_m1509] or ompC [ECW_m2416] | -
Phospho-L-threonine transport via diffusion (extracellular to periplasm) | L-Threonine O-3-phosphate [extracellular space] <=> L-Threonine O-3-phosphate [periplasm] | several | - | phoE [ECW_m0355] or ompF [ECW_m1039] or ompN [ECW_m1509] or ompC [ECW_m2416] | -
Succinate transport via diffusion (extracellular to periplasm) | Succinate [extracellular space] <=> Succinate [periplasm] | several | - | phoE [ECW_m0355] or ompF [ECW_m1039] or ompN [ECW_m1509] or ompC [ECW_m2416] | -
L-tryptophan transport via diffusion (extracellular to periplasm) | L-Tryptophan [extracellular space] <=> L-Tryptophan [periplasm] | several | - | phoE [ECW_m0355] or ompF [ECW_m1039] or ompN [ECW_m1509] or ompC [ECW_m2416] | -
Sucrose transport transport via diffusion (extracellular to periplasm) | Sucrose [extracellular space] <=> Sucrose [periplasm] | several | - | phoE [ECW_m0355] or ompF [ECW_m1039] or ompN [ECW_m1509] or ompC [ECW_m2416] | -
Sucrose transport via permease | Sucrose [periplasm] => Sucrose [cytosol] | several | - | cscB [ECW_m2594] | -
L-threonine transport via diffusion (extracellular to periplasm) | L-Threonine [extracellular space] <=> L-Threonine [periplasm] | several | - | phoE [ECW_m0355] or ompF [ECW_m1039] or ompN [ECW_m1509] or ompC [ECW_m2416] | -
Thymine transport via diffusion (extracellular to periplasm) | Thymine [extracellular space] <=> Thymine [periplasm] | several | - | ompF [ECW_m1039] or ompN [ECW_m1509] or ompC [ECW_m2416] or phoE [ECW_m0355] | -
Sulfoaceate transport via diffusion (extracellular to periplasm) | Sulfoacetate [extracellular space] <=> Sulfoacetate [periplasm] | several | - | ompN [ECW_m1509] or ompC [ECW_m2416] or phoE [ECW_m0355] or ompF [ECW_m1039] | -
Thiosulfate transport via diffusion (extracellular to periplasm) | Thiosulfate [extracellular space] <=> Thiosulfate [periplasm] | several | - | phoE [ECW_m0355] or ompF [ECW_m1039] or ompN [ECW_m1509] or ompC [ECW_m2416] | -
Trimethylamine N-oxide transport via diffusion (extracellular to periplasm) | Trimethylamine N-oxide [extracellular space] <=> Trimethylamine N-oxide [periplasm] | several | - | phoE [ECW_m0355] or ompF [ECW_m1039] or ompN [ECW_m1509] or ompC [ECW_m2416] | -
D-tartrate transport via diffusion (extracellular to periplasm) | D-tartrate [extracellular space] <=> D-tartrate [periplasm] | several | - | ompN [ECW_m1509] or ompC [ECW_m2416] or phoE [ECW_m0355] or ompF [ECW_m1039] | -
Tartrate transport via diffusion (extracellular to periplasm) | L-tartrate [extracellular space] <=> L-tartrate [periplasm] | several | - | phoE [ECW_m0355] or ompF [ECW_m1039] or ompN [ECW_m1509] or ompC [ECW_m2416] | -
Trimethylamine transport via diffusion (extracellular to periplasm) | Trimethylamine [extracellular space] <=> Trimethylamine [periplasm] | several | - | phoE [ECW_m0355] or ompF [ECW_m1039] or ompN [ECW_m1509] or ompC [ECW_m2416] | -
Tetracycline transport via diffusion (extracellular to periplasm) | Tetracycline [extracellular space] <=> Tetracycline [periplasm] | several | - | ompN [ECW_m1509] or ompC [ECW_m2416] or ompF [ECW_m1039] or phoE [ECW_m0355] | -
UMP transport via diffusion (extracellular to periplasm) | UMP [extracellular space] <=> UMP [periplasm] | several | - | ompF [ECW_m1039] or ompN [ECW_m1509] or ompC [ECW_m2416] or phoE [ECW_m0355] | -
Trehalose transport via diffusion (extracellular to periplasm) | Trehalose [extracellular space] <=> Trehalose [periplasm] | several | - | phoE [ECW_m0355] or ompF [ECW_m1039] or ompN [ECW_m1509] or ompC [ECW_m2416] | -
Uracil transport via diffusion (extracellular to periplasm) | Uracil [extracellular space] <=> Uracil [periplasm] | several | - | phoE [ECW_m0355] or ompF [ECW_m1039] or ompN [ECW_m1509] or ompC [ECW_m2416] | -
Tungstate transport via diffusion (extracellular to periplasm) | Tungstate [extracellular space] <=> Tungstate [periplasm] | several | - | ompC [ECW_m2416] or ompN [ECW_m1509] or phoE [ECW_m0355] or ompF [ECW_m1039] | -
Urea transport via diffusion (extracellular to periplasm) | Urea [extracellular space] <=> Urea [periplasm] | several | - | phoE [ECW_m0355] or ompF [ECW_m1039] or ompN [ECW_m1509] or ompC [ECW_m2416] | -
Tyramine transport via diffusion (extracellular to periplasm) | Tyramine [extracellular space] <=> Tyramine [periplasm] | several | - | phoE [ECW_m0355] or ompF [ECW_m1039] or ompN [ECW_m1509] or ompC [ECW_m2416] | -
L-valine transport via diffusion (extracellular to periplasm) | L-Valine [extracellular space] <=> L-Valine [periplasm] | several | - | phoE [ECW_m0355] or ompF [ECW_m1039] or ompN [ECW_m1509] or ompC [ECW_m2416] | -
Phopho-L-tyrosine transport via diffusion (extracellular to periplasm) | Phosphotyrosine [extracellular space] <=> Phosphotyrosine [periplasm] | several | - | ompC [ECW_m2416] or phoE [ECW_m0355] or ompF [ECW_m1039] or ompN [ECW_m1509] | -
Xanthine transport via diffusion (extracellular to periplasm) | Xanthine [extracellular space] <=> Xanthine [periplasm] | several | - | phoE [ECW_m0355] or ompF [ECW_m1039] or ompN [ECW_m1509] or ompC [ECW_m2416] | -
XMP transport via diffusion (extracellular to periplasm) | Xanthosine 5'-phosphate [extracellular space] <=> Xanthosine 5'-phosphate [periplasm] | several | - | phoE [ECW_m0355] or ompF [ECW_m1039] or ompN [ECW_m1509] or ompC [ECW_m2416] | -
Xanthosine transport via diffusion (extracellular to periplasm) | Xanthosine [extracellular space] <=> Xanthosine [periplasm] | several | - | phoE [ECW_m0355] or ompF [ECW_m1039] or ompN [ECW_m1509] or ompC [ECW_m2416] | -
L-xylulose transport via diffusion (extracellular to periplasm) | L-Xylulose [extracellular space] <=> L-Xylulose [periplasm] | several | - | phoE [ECW_m0355] or ompF [ECW_m1039] or ompN [ECW_m1509] or ompC [ECW_m2416] | -
D-xylose transport via diffusion (extracellular to periplasm) | D-Xylose [extracellular space] <=> D-Xylose [periplasm] | several | - | phoE [ECW_m0355] or ompF [ECW_m1039] or ompN [ECW_m1509] or ompC [ECW_m2416] | -
L-tyrosine transport via diffusion (extracellular to periplasm) | L-Tyrosine [extracellular space] <=> L-Tyrosine [periplasm] | several | - | phoE [ECW_m0355] or ompF [ECW_m1039] or ompN [ECW_m1509] or ompC [ECW_m2416] | -
Zinc (Zn+2) transport via diffusion (extracellular to periplasm) | Zinc [extracellular space] <=> Zinc [periplasm] | several | - | phoE [ECW_m0355] or ompF [ECW_m1039] or ompN [ECW_m1509] or ompC [ECW_m2416] | -
UDP-N-acetyl-D-glucosamine transport via diffusion (extracellular to periplasm) | UDP-N-acetyl-D-glucosamine [extracellular space] <=> UDP-N-acetyl-D-glucosamine [periplasm] | several | - | phoE [ECW_m0355] or ompF [ECW_m1039] or ompN [ECW_m1509] or ompC [ECW_m2416] | -
Cellobiose transport transport via diffusion extracellular to periplasm | Cellobiose [extracellular space] <=> Cellobiose [periplasm] | several | - | phoE [ECW_m0355] or ompF [ECW_m1039] or ompN [ECW_m1509] or ompC [ECW_m2416] | -
Cellobiose transport via permease | Cellobiose [periplasm] => Cellobiose [cytosol] | several | - | bcgH [ECW_m1663] | -
Salicin transport transport via diffusion extracellular to periplasm | Salicin [extracellular space] <=> Salicin [periplasm] | several | - | phoE [ECW_m0355] or ompF [ECW_m1039] or ompN [ECW_m1509] or ompC [ECW_m2416] | -
Salicin transport via permease | Salicin [periplasm] => Salicin [cytosol] | several | - | bcgH [ECW_m1663] | -
UDP-N-acetyl-D-galactosamine transport via diffusion (extracellular to periplasm) | UDP-N-acetyl-D-galactosamine [extracellular space] <=> UDP-N-acetyl-D-galactosamine [periplasm] | several | - | phoE [ECW_m0355] or ompF [ECW_m1039] or ompN [ECW_m1509] or ompC [ECW_m2416] | -
Raffinose transport transport via diffusion extracellular to periplasm | Raffinose [extracellular space] <=> Raffinose [periplasm] | several | - | phoE [ECW_m0355] or ompF [ECW_m1039] or ompN [ECW_m1509] or ompC [ECW_m2416] | -
UDPgalactose transport via diffusion (extracellular to periplasm) | UDPgalactose [extracellular space] <=> UDPgalactose [periplasm] | several | - | phoE [ECW_m0355] or ompF [ECW_m1039] or ompN [ECW_m1509] or ompC [ECW_m2416] | -
3 hydroxyphenylacetic acid transport via diffusion extracellular to periplasm | 3 Hydroxyphenylacetic acid [extracellular space] <=> 3 Hydroxyphenylacetic acid [periplasm] | several | - | phoE [ECW_m0355] or ompF [ECW_m1039] or ompN [ECW_m1509] or ompC [ECW_m2416] | -
D Galactosamine transport transport via diffusion extracellular to periplasm | D Galactosamine [extracellular space] <=> D Galactosamine [periplasm] | several | - | phoE [ECW_m0355] or ompF [ECW_m1039] or ompN [ECW_m1509] or ompC [ECW_m2416] | -
UDP-D-glucuronate transport via diffusion (extracellular to periplasm) | UDP-D-glucuronate [extracellular space] <=> UDP-D-glucuronate [periplasm] | several | - | phoE [ECW_m0355] or ompF [ECW_m1039] or ompN [ECW_m1509] or ompC [ECW_m2416] | -
4 hydroxyphenylacetate transport via diffusion extracellular to periplasm | 4 Hydroxyphenylacetic acid [extracellular space] <=> 4 Hydroxyphenylacetic acid [periplasm] | several | - | phoE [ECW_m0355] or ompF [ECW_m1039] or ompN [ECW_m1509] or ompC [ECW_m2416] | -
UDPglucose transport via diffusion (extracellular to periplasm) | UDPglucose [extracellular space] <=> UDPglucose [periplasm] | several | - | phoE [ECW_m0355] or ompF [ECW_m1039] or ompN [ECW_m1509] or ompC [ECW_m2416] | -
D-arabinose transport via diffusion (extracellular to periplasm) | D Arabinose [extracellular space] <=> D Arabinose [periplasm] | several | - | phoE [ECW_m0355] or ompF [ECW_m1039] or ompN [ECW_m1509] or ompC [ECW_m2416] | -